CPNE8 (copine VIII)
Signalling relations curated in SPIKE. Organism: Homo sapiens.

Upstream: ATM regulates (effect not stated) CPNE8 by phosphorylation [Matsuoka 2007, PMID 17525332]